Text mining of the figure suggests these Homo sapiens genes: STAT3, METRNL, HDAC5, TBC1D1

Caption: In neurocytes, Metrnl protein promotes neurite outgrowth via the JAK-STAT3 and MEK-ERK signaling pathways. In adipocytes, overexpression of Metrnl enhances lipid metabolism, relieves high-fat diet-induced inflammation, and improves adipose remodeling through upregulation of PPARγ, subsequently improving insulin resistance. In myocytes, Metrnl protein upregulates PPARδ and promotes the phosphorylation of AMPK by increasing intracellular calcium and further promotes the phosphorylation of TBC1D1, HDAC5, and p38 MAPK in an AMPK-mediated manner, subsequently promoting expression and translocation of GLUT4, improving insulin sensitization and reducing inflammation. In naïve/M0-like bone marrow-derived macrophages, Metrnl protein increases STAT3 phosphorylation, promotes macrophage differentiation to an anti-inflammatory phenotype, and releases insulin-like growth factor 1, subsequently increasing primary muscle satellite cell proliferation and skeletal muscle repair.
Paper: Involvement of the secreted protein Metrnl in human diseases. Zhu-wei Miao, et al. Acta Pharmacol Sin. 2020 Dec;41(12):1525-1530. PMC7921639, F1
Pathway figure: Metrnl regulates the intracellular signaling pathway
